Reaction: NADP+ + trans-2-Hexenol <-> H+ + NADPH + trans-2-Hexenal (SABIO-RK)
MetaNetX Reaction: MNXR141394

Arabidopsis thaliana: With NAD(+) or NADP(+) as acceptor (EC 1.1.1), AKR4C9 (Q0PGJ6). Source: Characterization of two novel aldo-keto reductases from Arabidopsis: expression patterns, broad substrate specificity, and an open active-site structure suggest a role in toxicant metabolism following stress (PMID 19616008).
  H+ + NADPH + trans-2-Hexenal => trans-2-Hexenol + NADP+; rate law Michaelis-Menten; recombinant; pH 7, 25 °C; concentration(NADPH) 0.00015 M, kcat 3.533 ± 1.2 s^-1, kcat/Km(trans-2-Hexenal) 650 M^-1 s^-1, Km(trans-2-Hexenal) 5.49e-06 ± 2.36e-06 M
Arabidopsis thaliana: With NAD(+) or NADP(+) as acceptor (EC 1.1.1), AKR4C9 (Q0PGJ6). Source: NADPH-dependent reductases involved in the detoxification of reactive carbonyls in plants (PMID 21169366).
  H+ + trans-2-Hexenal + NADPH => trans-2-Hexenol + NADP+; rate law Michaelis-Menten; recombinant; pH 7; concentration(NADPH) 0.0001 M, kcat 7.3 s^-1, Km(trans-2-Hexenal) 0.00072 M, kcat/Km(trans-2-Hexenal) 1e+04 M^-1 s^-1
Arabidopsis thaliana: With NAD(+) or NADP(+) as acceptor (EC 1.1.1), ChlADR1 (Q9FZ42). Source: NADPH-dependent reductases involved in the detoxification of reactive carbonyls in plants (PMID 21169366).
  trans-2-Hexenal + NADPH + H+ => trans-2-Hexenol + NADP+; rate law Michaelis-Menten; recombinant; pH 7; kcat/Km(trans-2-Hexenal) 250 M^-1 s^-1, Km(trans-2-Hexenal) 0.0044 M, kcat 1.1 s^-1, concentration(NADPH) 0.0001 M
Arabidopsis thaliana: With NAD(+) or NADP(+) as acceptor (EC 1.1.1), SDR1 (Q9M2E2). Source: NADPH-dependent reductases involved in the detoxification of reactive carbonyls in plants (PMID 21169366).
  NADPH + H+ + trans-2-Hexenal => NADP+ + trans-2-Hexenol; rate law Michaelis-Menten; recombinant; pH 7; kcat 0.4 s^-1, concentration(NADPH) 0.0001 M, Km(trans-2-Hexenal) 0.00053 M, kcat/Km(trans-2-Hexenal) 750 M^-1 s^-1
Arabidopsis thaliana: With NAD(+) or NADP(+) as acceptor (EC 1.1.1), ChlADR2 (Q9SQR2). Source: NADPH-dependent reductases involved in the detoxification of reactive carbonyls in plants (PMID 21169366).
  trans-2-Hexenal + H+ + NADPH => NADP+ + trans-2-Hexenol; rate law Michaelis-Menten; recombinant; pH 7; Km(trans-2-Hexenal) 0.0025 M, kcat 1.8 s^-1, concentration(NADPH) 0.0001 M, kcat/Km(trans-2-Hexenal) 720 M^-1 s^-1
Arabidopsis thaliana: With NAD(+) or NADP(+) as acceptor (EC 1.1.1), SDR2b (Q9ZUH5). Source: NADPH-dependent reductases involved in the detoxification of reactive carbonyls in plants (PMID 21169366).
  NADPH + H+ + trans-2-Hexenal => NADP+ + trans-2-Hexenol; rate law Michaelis-Menten; recombinant; pH 7; kcat/Km(trans-2-Hexenal) 350 M^-1 s^-1, Km(trans-2-Hexenal) 0.0017 M, concentration(NADPH) 0.0001 M, kcat 0.6 s^-1
Saccharomyces cerevisiae: alcohol dehydrogenase (NADP+) (EC 1.1.1.2). Source: Purification and characterization of a novel NADP-dependent branched-chain alcohol dehydrogenase from Saccharomyces cerevisiae (PMID 9327572).
  NADP+ + trans-2-Hexenol => NADPH + trans-2-Hexenal + H+; rate law Michaelis-Menten; pH 10, 30 °C; concentration(trans-2-Hexenol) 0 to 0.01 M, Km(trans-2-Hexenol) 0.00169 M, concentration(NADP+) 0.001 M, kcat/Km(trans-2-Hexenol) 8300 M^-1 s^-1, kcat 14 s^-1